Kinetic measurements of one enzymatic reaction
Streptococcus pyogenes: streptopain (EC 3.4.22.10), speB (P0C0J0). Source: Substrate specificity of the streptococcal cysteine protease (PMID 11553627).
  - forward direction
  values for wildtype, pH 7.0: kcat/Km(2-Aminobenzoyl-AFKAG-3-nitrotyrosine) 1.6e+05 M^-1 s^-1

Reaction: 2-Aminobenzoyl-AFKAG-3-nitrotyrosine + H2O <-> 2-Aminobenzoyl-AFK + AG-3-nitrotyrosine (SABIO-RK)